Equation: (2E,6E)-farnesyl diphosphate = alpha-copaene + diphosphate
Left side:
- (2E,6E)-farnesyl diphosphate [2-trans,6-trans-farnesyl diphosphate(3−)]: CHEBI:175763; formula C15H25O7P2, charge -3; SMILES CC(C)=CCC/C(C)=C/CC/C(C)=C/COP(=O)([O-])OP(=O)([O-])[O-]
Right side:
- alpha-copaene [α-copaene]: CHEBI:10221; formula C15H24, charge 0; SMILES CC1=CC[C@H]2[C@H]3C1[C@@]2(C)CC[C@H]3C(C)C
- diphosphate [diphosphate(3−)]: CHEBI:33019; formula HO7P2, charge -3; SMILES O=P([O-])([O-])OP(=O)([O-])O
Reaction SMILES (left to right): CC(C)=CCC/C(C)=C/CC/C(C)=C/COP(=O)([O-])OP(=O)([O-])[O-]>>[H][C@]12C/C=C(/C)C3[C@@]1([H])[C@H](C(C)C)CC[C@]32C.O=P([O-])([O-])OP(=O)([O-])O
Status: approved, chemically balanced.

Enzymes curated in Swiss-Prot (11 proteins, 8 organisms):
- Arabidopsis thaliana (Mouse-ear cress): TPS21 (Q84UU4; physiological direction left-to-right; experimental; PMID:15918888)
- Eleutherococcus trifoliatus (Climbing ginseng) (Zanthoxylum trifoliatum): COP (H9L9E5; physiological direction left-to-right; experimental)
- Helianthus annuus (Common sunflower): CS (Q4U3F6; physiological direction left-to-right; experimental; PMID:19580670)
- Phyla dulcis (Aztec sweet herb) (Lippia dulcis): (J7LP58; experimental; PMID:22867794)
- Piper nigrum (Black pepper): TPS3 (A0A2R4QKX7; physiological direction left-to-right; experimental; PMID:29248443)
- Postia placenta (strain ATCC 44394 / Madison 698-R) (Brown rot fungus) (Poria monticola): STS-01 (A0A348B779; physiological direction left-to-right; experimental; PMID:30105900); STS-02 (A0A348B780; physiological direction left-to-right; experimental; PMID:30105900); STS-10 (B8PD44; physiological direction left-to-right; experimental; PMID:30105900)
- Ricinus communis (Castor bean): TPS1 (B9S9Z3; experimental; PMID:22459969)
- Zea mays (Maize): TPS8 (Q29VN3; physiological direction left-to-right; experimental; PMID:21607717); TPS10 (Q2NM15; physiological direction left-to-right; experimental; PMID:16418295)

Literature: PMID:19580670, PMID:22459969, PMID:15918888, PMID:12566586, PMID:22867794

Enzyme classification: EC 4.2.3.133, alpha-copaene synthase
Gene Ontology function: GO:0102877 alpha-copaene synthase activity
Cross-references: MetaCyc RXN-8416; KEGG R10584
Rhea entry RHEA:33991.
